Receptor: Ptprd
Organism: Rattus norvegicus

Ligands in cell-cell communication lists:
Il1rap (Interleukin-1 receptor accessory protein): listed by ConnectomeDB2025; inferred from the human pair; PMID 22357843, 25908590
Il1rapl1 (Interleukin-1 receptor accessory protein-like 1): listed by ConnectomeDB2025; PMID 21926414
Lrfn4 (Leucine-rich repeat and fibronectin type-III domain-containing protein 4): listed by ConnectomeDB2025; inferred from the human pair; PMID 26321637
Lrfn5 (Leucine-rich repeat and fibronectin type-III domain-containing protein 5): listed by ConnectomeDB2025; inferred from the human pair; PMID 27225731
Lrrc4b (Leucine-rich repeat-containing protein 4B): listed by ConnectomeDB2025; inferred from the human pair; PMID 20139422, 23345436
Nlgn3 (Neuroligin-3): listed by ConnectomeDB2025; inferred from the human pair; PMID 33758193
Omg: listed by ConnectomeDB2025; inferred from the human pair; PMID 36178190
Slitrk1: listed by ConnectomeDB2025; inferred from the human pair; PMID 23345436
Slitrk2: listed by ConnectomeDB2025; inferred from the human pair; PMID 23345436, 25989451
Slitrk3: listed by ConnectomeDB2025; inferred from the human pair; PMID 22286174, 23345436
Slitrk5: listed by ConnectomeDB2025; inferred from the human pair; PMID 26004511